MNXR156934: D-Mannitol 1-phosphate exchange

Reaction: D-mannitol 1-phosphate [side 1] = D-mannitol 1-phosphate [side 2]
Mass and charge balanced. Transport between compartments.
Compounds:
- D-mannitol 1-phosphate (MNXM90126; chebi:61381), C6H13O9P, charge -2, SMILES O=P([O-])([O-])OC[C@@H](O)[C@@H](O)[C@H](O)[C@H](O)CO

The same reaction in each source database:
- BiGG EX_mnl1p_e (D-Mannitol 1-phosphate exchange): D-Mannitol 1-phosphate [model boundary] = D-Mannitol 1-phosphate [extracellular]
- BiGG MNL1P_Et (D-Mannitol 1-phosphate transport (transport mechanism unknown - evidence from biolog data)): D-Mannitol 1-phosphate [cytosol] = D-Mannitol 1-phosphate [extracellular]
